3-chloro-4-(3-chloro-2-nitrosophenyl)-1H-pyrrole (cpd35271) in ModelSEED biochemistry

formula C10H6Cl2N2O, charge 0, mass 241.076; SMILES O=Nc1c(Cl)cccc1-c1c[nH]cc1Cl; InChIKey XMUOLAWSPQAZQI-UHFFFAOYSA-N

MetaCyc CPD-15918

Formed in:
- NAD-P-OR-NOP + N-[2-chloro-6-(4-chloro-1H-pyrrol-3-yl)phenyl]hydroxylamine <=> H+ + NADH-P-OR-NOP + 3-chloro-4-(3-chloro-2-nitrosophenyl)-1H-pyrrole (rxn46648)
Consumed in:
- O2 + H+ + NADH-P-OR-NOP + 3-chloro-4-(3-chloro-2-nitrosophenyl)-1H-pyrrole <=> H2O + Pyrrolnitrin + NAD-P-OR-NOP (rxn45770)